CUTC (cutC copper transporter homolog (E. coli))
Signalling relations curated in SPIKE. Organism: Homo sapiens.

- Interacts with: SLC25A6 (Y2H) [PMID 16169070, 17145710]; NADSYN1 (Y2H) [PMID 16189514]; NUDT18 (Y2H) [PMID 16189514, 17145710]; LNX1 (IP) [PMID 16189514, 16713569]; ASCC2 (IP) [PMID 16169070]; NIF3L1 (IP) [PMID 16189514, 16713569]; PIM2 (IP) [PMID 16189514, 16713569]; SPG21 (IP) [PMID 16189514]; SLC27A6 (IP) [PMID 16169070]; CUTC (Y2H) [PMID 16169070]; CUTC (Y2H) [PMID 16169070]